PRDM1: innate immunity interactions
Curated in InnateDB. Organism: Homo sapiens.

BTN3A3 interacts with PRDM1 (physical association; BTN3A3 dna). chromatin immunoprecipitation assay, B cell, plasmacytoma cell line, PMID 20421211; electrophoretic mobility supershift assay, fibroblast, kidney, PMID 20421211
CEBPB interacts with PRDM1 (physical association; PRDM1 dna). chromatin immunoprecipitation assays, lymphocyte, myeloma cell line, PMID 19717648
CIITA interacts with PRDM1 (physical association; CIITA dna). unspecified method, PMID 12150891; unspecified method, PMID 12052884; unspecified method, PMID 11101876; chromatin immunoprecipitation assay, dendritic cell, monocyte-derived dendritic cell, PMID 21216962
CIITA interacts with PRDM1 (transcriptional regulation). chromatin immunoprecipitation assays, lymphocyte, myeloma cell line, PMID 16982896; electrophoretic mobility supershift assay, fibroblast, kidney, PMID 16982896
FANCF interacts with PRDM1 (physical association; FANCF dna). chromatin immunoprecipitation assay, B cell, plasmacytoma cell line, PMID 20421211
FOXP1 interacts with PRDM1 (physical association; FOXP1 dna). chromatin immunoprecipitation assay, B cell, plasmacytoma cell line, PMID 20421211
GATA3 interacts with PRDM1 (physical association; PRDM1 dna). chromatin immunoprecipitation assay, T-helper 1 cell, peripheral blood, PMID 23232398
GLI3 interacts with PRDM1 (physical association; GLI3 dna). chromatin immunoprecipitation assay, B cell, plasmacytoma cell line, PMID 20421211
IFNB1 physically interacts with PRDM1 (physical interaction; IFNB1 as promoter; IFNB1 dna). chromatin immunoprecipitation assays, epithelial cell, cervical cancer cell line, PMID 15494505
IRF4 interacts with PRDM1 (transcriptional regulation; PRDM1 dna). chromatin immunoprecipitation assays, B cell, myeloma cell line, PMID 18568025
ITGB7 interacts with PRDM1 (physical association; ITGB7 dna). chromatin immunoprecipitation assay, B cell, plasmacytoma cell line, PMID 20421211
LMO2 interacts with PRDM1 (physical association; LMO2 dna). chromatin immunoprecipitation assay, B cell, plasmacytoma cell line, PMID 20421211
NFIX interacts with PRDM1 (physical association; NFIX dna). chromatin immunoprecipitation assay, B cell, plasmacytoma cell line, PMID 20421211
NLRP12 interacts with PRDM1 (transcriptional regulation; PRDM1 dna, NLRP12 dna). affinity chromatography technology, monocyte, histiocytic lymphoma cell, PMID 19234190; chromatin immunoprecipitation assays, monocyte, histiocytic lymphoma cell, PMID 19234190
NR3C1 interacts with PRDM1 (physical association; NR3C1 dna). chromatin immunoprecipitation assay, B cell, plasmacytoma cell line, PMID 20421211
PIK3CA interacts with PRDM1 (physical association; PIK3CA dna). chromatin immunoprecipitation assay, B cell, plasmacytoma cell line, PMID 20421211
PRDM1 interacts with AIM2 (physical association; AIM2 dna). chromatin immunoprecipitation assay, B cell, plasmacytoma cell line, PMID 20421211; electrophoretic mobility supershift assay, fibroblast, kidney, PMID 20421211
PRDM1 interacts with DUSP10 (physical association; DUSP10 dna). chromatin immunoprecipitation assay, B cell, plasmacytoma cell line, PMID 20421211
PRDM1 interacts with IVNS1ABP (physical association; IVNS1ABP dna). chromatin immunoprecipitation assay, B cell, plasmacytoma cell line, PMID 20421211; electrophoretic mobility supershift assay, fibroblast, kidney, PMID 20421211
PRDM1 interacts with RNASEL (physical association; RNASEL dna). chromatin immunoprecipitation assay, B cell, plasmacytoma cell line, PMID 20421211
PRDM1 interacts with RTN4IP1 (physical association; RTN4IP1 dna). chromatin immunoprecipitation assay, B cell, plasmacytoma cell line, PMID 20421211; electrophoretic mobility supershift assay, fibroblast, kidney, PMID 20421211
PRDM1 interacts with TAPBP (physical association; TAPBP dna). chromatin immunoprecipitation assay, B cell, plasmacytoma cell line, PMID 20421211
PSMB10 interacts with PRDM1 (physical association; PSMB10 dna). chromatin immunoprecipitation assay, B cell, plasmacytoma cell line, PMID 20421211
PSMB8 interacts with PRDM1 (physical association; PSMB8 dna). chromatin immunoprecipitation assay, B cell, plasmacytoma cell line, PMID 20421211
RALY interacts with PRDM1 (physical association; RALY dna). chromatin immunoprecipitation assay, B cell, plasmacytoma cell line, PMID 20421211
RLIM interacts with PRDM1 (physical association; RLIM dna). chromatin immunoprecipitation assay, B cell, plasmacytoma cell line, PMID 20421211
RSAD2 physically interacts with PRDM1 (physical interaction; RSAD2 dna). affinity chromatography technology, kidney cell line, PMID 16849320
SP100 interacts with PRDM1 (physical association; SP100 dna). chromatin immunoprecipitation assay, B cell, plasmacytoma cell line, PMID 20421211
SP110 interacts with PRDM1 (physical association; SP110 dna). chromatin immunoprecipitation assay, B cell, plasmacytoma cell line, PMID 20421211; electrophoretic mobility supershift assay, fibroblast, kidney, PMID 20421211
SPC25 interacts with PRDM1 (physical association; SPC25 dna). chromatin immunoprecipitation assay, B cell, plasmacytoma cell line, PMID 20421211
STAT6 interacts with PRDM1 (physical association; STAT6 dna). chromatin immunoprecipitation assay, B cell, plasmacytoma cell line, PMID 20421211
TBX21 interacts with PRDM1 (physical association; PRDM1 dna). chromatin immunoprecipitation assay, T-helper 1 cell, peripheral blood, PMID 23232398
TLN1 interacts with PRDM1 (physical association; TLN1 dna). chromatin immunoprecipitation assay, B cell, plasmacytoma cell line, PMID 20421211; electrophoretic mobility supershift assay, fibroblast, kidney, PMID 20421211
TNFRSF10B interacts with PRDM1 (physical association; TNFRSF10B dna). chromatin immunoprecipitation assay, B cell, plasmacytoma cell line, PMID 20421211
TRIM44 interacts with PRDM1 (physical association; TRIM44 dna). chromatin immunoprecipitation assay, B cell, plasmacytoma cell line, PMID 20421211
TSLP interacts with PRDM1 (physical association; TSLP dna). chromatin immunoprecipitation assay, B cell, plasmacytoma cell line, PMID 20421211
ZSCAN2 interacts with PRDM1 (physical association; ZSCAN2 dna). chromatin immunoprecipitation assay, B cell, plasmacytoma cell line, PMID 20421211